Candidate Homo sapiens genes, from OCR of the figure and alias matching: LATS1, LATS2, MKI67, BUB1, AURKA

Caption: The circPVT1 acts as oncogene in head and neck squamous cell carcinoma sponging the miR-497-5p and binding the complex YAP/mutp53. The circPPP1R12A can be translated into a protein and acts as oncogene in colon cancer where it is able to activated the proliferation of the tumor cells via theHippo-YAP pathway.
Paper: CircRNAs: role in human diseases and potential use as biomarkers. Lorena Verduci, et al. Cell Death Dis. 2021 May;12(5):468. PMC8113373, F4
Pathway figure: CircRNAs: role in human diseases and potential use as biomarkers
